WWOX (WW domain containing oxidoreductase)
Homo sapiens, CollecTRI2

Regulator class: transcription cofactor
Content: signed links from curated resources and from text mining of abstracts (ExTRI2); counts in brackets are statements of an increase or a decrease

Activated targets (29):
- ABCA1 (ATP binding cassette subfamily A member 1): ExTRI2; PMID 24871327
- APOA1 (apolipoprotein A1): ExTRI2; PMID 24871327
- ASS1 (argininosuccinate synthase 1): ExTRI2 (3 up, 0 down); PMID 36530994
- ATM (ATM serine/threonine kinase): ExTRI2 (2 up, 0 down); PMID 25331887, 27308504, 30211123
- BACE1 (beta-secretase 1): ExTRI2; PMID 31315632
- BAX (BCL2 associated X, apoptosis regulator): ExTRI2 (3 up, 0 down); PMID 24127039, 27352332, 31966369
- BBC3 (BCL2 binding component 3): ExTRI2 (3 up, 0 down); PMID 24127039
- BECN1 (beclin 1): ExTRI2; PMID 28045433
- C1QA (complement C1q A chain): ExTRI2; PMID 22536204
- CASP3 (caspase 3): ExTRI2 (2 up, 0 down); PMID 25891642, 18460020
- CD8A (CD8 subunit alpha): ExTRI2; PMID 27339895
- CDH1 (cadherin 1): ExTRI2 (8 up, 0 down); PMID 32096174, 31966508, 26041563, 25892250, 22717556, 25447306
- CDKN1A (cyclin dependent kinase inhibitor 1A): ExTRI2 (2 up, 0 down); PMID 37897534
- CYCS (cytochrome c, somatic): ExTRI2; PMID 31966369
- EREG (epiregulin): ExTRI2; PMID 21499303
- ESR1 (estrogen receptor 1): ExTRI2; PMID 28724435
- GAD2 (glutamate decarboxylase 2): ExTRI2; PMID 30290271
- LIPG (lipase G, endothelial type): ExTRI2; PMID 24871327
- MAPK1 (mitogen-activated protein kinase 1): ExTRI2; PMID 23770367
- MAPK8 (mitogen-activated protein kinase 8): ExTRI2 (3 up, 0 down); PMID 25891642, 14555208, 19774227
- MMP2 (matrix metallopeptidase 2): ExTRI2 (2 up, 1 down); PMID 25892250, 26820701, 33718178
- MMP9 (matrix metallopeptidase 9): ExTRI2 (6 up, 2 down); PMID 27834355, 23770367, 31966508, 25488911, 25892250
- MTOR (mechanistic target of rapamycin kinase): ExTRI2; PMID 33300063
- MYO18A (myosin XVIIIA): ExTRI2; PMID 22534828
- TFAP2A (transcription factor AP-2 alpha): ExTRI2; PMID 33691672
- TFAP2C (transcription factor AP-2 gamma): ExTRI2; PMID 34204827, 33691672
- TP53 (tumor protein p53): ExTRI2 (7 up, 1 down); PMID 28386169, 14555208, 16219768, 21332605, 16888633, 11058590, 27550453, 31075076
- TP73 (tumor protein p73): ExTRI2 (4 up, 1 down); PMID 24127039, 19774227, 16888633, 21332605, 16061658
- VOPP1 (VOPP1 WW domain binding protein): ExTRI2 (2 up, 0 down); PMID 30285739

Repressed targets (39):
- ABCG2 (ATP binding cassette subfamily G member 2 (JR blood group)): ExTRI2; PMID 25789010
- AFP (alpha fetoprotein): ExTRI2; PMID 26516139
- AMOT (angiomotin): ExTRI2; PMID 35107375
- ANGPTL4 (angiopoietin like 4): ExTRI2 (1 up, 1 down); PMID 24330518, 24871327
- BCL2 (BCL2 apoptosis regulator): ExTRI2 (0 up, 6 down); PMID 24127039, 11058590, 28977834, 31966369, 27352332, 26516139
- BCL2L1 (BCL2 like 1): ExTRI2 (0 up, 3 down); PMID 11058590, 31966369, 26516139
- BCL9L (BCL9 like): ExTRI2 (0 up, 4 down); PMID 25678599
- CCND1 (cyclin D1): ExTRI2 (0 up, 5 down); PMID 25659037, 25891642, 27352332
- CDK2 (cyclin dependent kinase 2): ExTRI2; PMID 25891642
- CDK4 (cyclin dependent kinase 4): ExTRI2; PMID 25891642
- CTNNB1 (catenin beta 1): ExTRI2; PMID 24969559, 19465938, 33520443, 25708809
- ERBB2 (erb-b2 receptor tyrosine kinase 2): ExTRI2 (1 up, 2 down); PMID 17704139, 17947476
- FASLG (Fas ligand): ExTRI2; PMID 24044959
- FN1 (fibronectin 1): ExTRI2 (0 up, 2 down); PMID 30622118, 23254778
- GLI1 (GLI family zinc finger 1): ExTRI2; PMID 24393846
- GSK3B (glycogen synthase kinase 3 beta): ExTRI2 (0 up, 3 down); PMID 22193544, 32000863
- HIF1A (hypoxia inducible factor 1 subunit alpha): ExTRI2 (1 up, 3 down); PMID 35328751, 36530994, 29724996, 26041563, 25012504, 30211123, 25447306, 28045433 and 1 more
- IL6 (interleukin 6): ExTRI2; PMID 30154439
- ITGA3 (integrin subunit alpha 3): ExTRI2 (0 up, 2 down); PMID 19950548, 19458077
- JUN (Jun proto-oncogene, AP-1 transcription factor subunit): ExTRI2; PMID 17178850
- KIT (KIT proto-oncogene, receptor tyrosine kinase): ExTRI2; PMID 25789010
- KLF5 (KLF transcription factor 5): ExTRI2 (0 up, 3 down); PMID 25400415
- KLK3 (kallikrein related peptidase 3): ExTRI2; PMID 17704139
- MAPK14 (mitogen-activated protein kinase 14): ExTRI2; PMID 31315632
- MIR10B (microRNA 10b): ExTRI2; PMID 27840941
- MYC (MYC proto-oncogene, bHLH transcription factor): ExTRI2 (1 up, 2 down); PMID 38182577, 30622118
- NOS2 (nitric oxide synthase 2): ExTRI2; PMID 27075929
- PROM1 (prominin 1): ExTRI2; PMID 25789010
- RUNX2 (RUNX family transcription factor 2): ExTRI2 (0 up, 8 down); PMID 27834355, 28977834, 20530675, 18487609, 26256646
- SERPINE1 (serpin family E member 1): ExTRI2; PMID 24330518
- SLC2A1 (solute carrier family 2 member 1): ExTRI2 (0 up, 2 down); PMID 25012504, 33520443, 29164763
- SMAD3 (SMAD family member 3): ExTRI2 (1 up, 2 down); PMID 32300104, 24330518, 31315632
- SNAI1 (snail family transcriptional repressor 1): ExTRI2 (0 up, 2 down); PMID 24959289, 32096174, 26041563
- SPP1 (secreted phosphoprotein 1): ExTRI2; PMID 28977834
- STAT3 (signal transducer and activator of transcription 3): ExTRI2; PMID 30154439
- TGFB1 (transforming growth factor beta 1): ExTRI2; PMID 24044959
- TYR (tyrosinase): ExTRI2; PMID 26174610
- VEGFA (vascular endothelial growth factor A): ExTRI2; PMID 28977834
- WNT5A (Wnt family member 5A): ExTRI2 (1 up, 1 down); PMID 22574198, 25891642

Targets with no sign in the literature, given a positive sign by the database's default rules (27):
- PLEK2 (pleckstrin 2): ExTRI2; PMID 34204789
- PKM (pyruvate kinase M1/2): ExTRI2; PMID 33520443
- ERBB4 (erb-b2 receptor tyrosine kinase 4): ExTRI2; PMID 24308844
- WWOX (WW domain containing oxidoreductase): ExTRI2; PMID 11719429, 30350478
- BGLAP (bone gamma-carboxyglutamate protein): ExTRI2; PMID 18487609
- ZEB1 (zinc finger E-box binding homeobox 1): ExTRI2; PMID 25892250
- RRM2 (ribonucleotide reductase regulatory subunit M2): ExTRI2; PMID 34204789
- VCP (valosin containing protein): ExTRI2; PMID 37519886
- FTH1 (ferritin heavy chain 1): ExTRI2; PMID 37519886
- CLU (clusterin): ExTRI2; PMID 37519886
- ELF5 (E74 like ETS transcription factor 5): ExTRI2; PMID 24959289
- TRAPPC6A (trafficking protein particle complex subunit 6A): ExTRI2; PMID 27551439
- MDM2 (MDM2 proto-oncogene): ExTRI2; PMID 25447306
- HK2 (hexokinase 2): ExTRI2; PMID 33520443
- SLC2A4 (solute carrier family 2 member 4): ExTRI2; PMID 33520443
- TWIST1 (twist family bHLH transcription factor 1): ExTRI2; PMID 26041563
- NFKB1 (nuclear factor kappa B subunit 1): ExTRI2; PMID 33520443
- DVL2 (dishevelled segment polarity protein 2): ExTRI2; PMID 33520443
- IFITM3 (interferon induced transmembrane protein 3): ExTRI2; PMID 37519886
- HES1 (hes family bHLH transcription factor 1): ExTRI2; PMID 37519886
- VIM (vimentin): ExTRI2; PMID 25892250
- LDHA (lactate dehydrogenase A): ExTRI2; PMID 33520443
- KRT18 (keratin 18): ExTRI2; PMID 37519886
- RAB34 (RAB34, member RAS oncogene family): ExTRI2; PMID 37519886
- GCSH (glycine cleavage system protein H): ExTRI2; PMID 34204789
- TERT (telomerase reverse transcriptase): ExTRI2; PMID 19737107
- TMEM207 (transmembrane protein 207): ExTRI2; PMID 22226915
